CDK2 (Homo sapiens): relations recorded in Comparative Toxicogenomics Database
Gene-to-gene relations here were derived automatically, often by joining two papers through a shared chemical. They need not mean that one gene acts on the other.

CDK2 changes the state of AKT1 [PMID 13678960, 15996891, 16303314, 22322096, 23749302, 24670654 and 4 more]; H2AX [PMID 33727089]; RB1 [PMID 1756735, 1826560, 1828392, 1828393, 1828394, 8242749 and 227 more]; TPI1 [PMID 20149834].
CDK2 controls consumption of Lasiocarpine [PMID 33727089]; aflatoxin B1 [PMID 33727089].
CDK2 has its expression controlled by BRCA1 [PMID 16417649]; CDKN1A [PMID 28757460, 32562082]; CDKN1B [PMID 22850687]; CYP3A4 [PMID 33884520]; EGF; FGF2 [PMID 37664457]; GJA1 [PMID 34896440]; GSK3B [PMID 20540935]; HRAS [PMID 18296682, 18951945]; HRH4 [PMID 22363581]; HSPA1A [PMID 20540935]; HSPA5 [PMID 16205645]; IFNG [PMID 17960384]; IGF1R [PMID 23094148]; NFE2L2 [PMID 33261869]; NQO1 [PMID 33261869]; PDGFB; TNF; TP53 [PMID 26451628, 32905825]; VEGFC.
CDK2 has its state changed by ABCB1 [PMID 11322924, 15112361]; ABCC1 [PMID 12018890, 12480548, 23052202]; ABCC10 [PMID 14646529, 19841739]; ADCYAP1 [PMID 18850315, 19926922]; ADCYAP1R1 [PMID 18850315, 19926922]; ADIPOQ [PMID 9705214, 18850315, 19081562]; AKR1B10 [PMID 17138864, 21187079]; AKR1C3 [PMID 9705214, 17138864, 19010312, 20036328, 21187079]; AKR1C4 [PMID 18850315, 21570127]; ALDH1A1 [PMID 12012012, 16765349, 16766008, 27793605]; ALDH1A2 [PMID 10862743, 12012012, 12547725, 16166285, 16368932, 16765349 and 6 more]; ALDH1A3 [PMID 12012012, 16207763, 16765349, 16766008, 16836633, 17473173 and 3 more]; ALDH2 [PMID 25263579, 26910110]; APP [PMID 17964426, 26910110]; AQP9 [PMID 12480548, 15336539, 16968895, 19100828, 23563754, 25953102]; BGN [PMID 26910110, 35234341]; BMP15 [PMID 9705214, 22366471]; BMP2 [PMID 9705214, 18850315, 20639315, 23313114]; CDC25A [PMID 9705214, 10454565]; CDK7 [PMID 1396589, 7629134, 8443411, 9038181, 10085115, 10477583 and 59 more]; CGA [PMID 9705214, 18850315, 19501113, 20378682, 20926582, 22451503]; CGB3 [PMID 8263139, 9705214, 16085667, 18191855, 18832102, 18850315 and 14 more]; CGB5 [PMID 8263139, 9705214, 16085667, 18191855, 18832102, 18850315 and 14 more]; CGB8 [PMID 8263139, 9705214, 16085667, 18191855, 18832102, 18850315 and 14 more]; COMT [PMID 9705214, 15288375].
CDK2 has its state changed by CP [PMID 12572680, 26910110]; CRH [PMID 17170093, 18850315]; CSF3 [PMID 12480548, 22940758]; CX3CL1 [PMID 18292196, 18850315]; CYP11A1 [PMID 11502818, 15819722, 18850315]; CYP19A1 [PMID 9435150, 9705214, 16024248, 16030167, 16054388, 16569475 and 4 more]; CYP1A1 [PMID 9705214, 31374317]; CYP1B1 [PMID 11322924, 15479032]; CYP26A1 [PMID 12012012, 16765349, 16766008, 18059332]; CYP26B1 [PMID 12012012, 16765349, 16766008, 29379198]; CYP2C19 [PMID 9705214, 9714305]; CYP3A4 [PMID 25451576, 37423554]; ESR1 [PMID 9705214, 16061840]; ESRRA [PMID 9705214, 20351196]; F2 [PMID 18850315, 22207716]; F2R [PMID 18850315, 22207716]; F2RL3 [PMID 18850315, 22207716]; FGF8 [PMID 9705214]; FGF9 [PMID 9705214, 18850315, 22798350, 22872763]; FSHB [PMID 8263139, 9705214, 17028438, 17099214, 17656051, 18325989 and 24 more]; GDF9 [PMID 9705214, 22366471]; GNRH1 [PMID 18850315, 19261682]; GSTA1 [PMID 18850315, 23650189]; GSTA3 [PMID 18426392, 18850315, 23650189]; HCAR2 [PMID 12012012, 16386710, 16765349, 16766008].
CDK2 has its state changed by HCAR3 [PMID 12012012, 16386710, 16765349, 16766008]; HMOX1 [PMID 12012012, 16765349, 16766008, 21660147]; HNRNPA1 [PMID 34822839]; HSD17B1 [PMID 9705214, 16054388, 18855374]; HSD17B12 [PMID 9705214, 16166196, 17280614, 17641292]; HSD17B2 [PMID 9705214, 16054388]; HSD17B4 [PMID 9705214, 16054388]; HSD17B7 [PMID 9705214, 16054388]; HSD3B1 [PMID 16054388, 18850315]; IGF1 [PMID 9705214, 17656051, 18850315, 19081562, 21239528, 21315524 and 5 more]; IGF2 [PMID 9705214, 24055520]; LEP [PMID 18850315, 19849856]; LEPR [PMID 18850315, 19849856]; LHB [PMID 8263139, 9705214, 16740971, 17154301, 18850315, 19394185 and 10 more]; NAMPT [PMID 9705214, 18850315, 23315983]; NOG [PMID 18850315, 20639315]; NR5A1 [PMID 18850315, 20045459]; OTUB1 [PMID 26910110, 35234341]; PAEP [PMID 15852231, 18850315]; PAPPA [PMID 18850315, 20130263]; POMC [PMID 18850315, 19489000, 21332028]; PPARG [PMID 12012012, 16765349, 16766008]; PPP2CA [PMID 21151953]; PRL [PMID 2943108, 9705214, 12650681, 18850315]; PTGDS [PMID 12012012, 16386710, 16765349, 16766008].
CDK2 has its state changed by PTGS1 [PMID 12012012, 16386710, 16765349, 16766008]; RAD50 [PMID 18850315, 21520325]; RDH10 [PMID 12012012, 16765349, 16766008, 16982809]; SDR16C5 [PMID 12012012, 16765349, 16766008, 27793605]; SLC22A1 [PMID 11322924, 24947867]; SLC22A8 [PMID 11322924, 21244849]; SLC2A1 [PMID 12480548, 17064664]; SLC31A1 [PMID 12012012, 21592546, 25594011]; SLC7A11 [PMID 26910110, 35234341]; SLCO1A2 [PMID 11322924, 24947867]; SLCO1B1 [PMID 11322924, 24947867]; SLCO1B3 [PMID 11322924, 24947867]; SLCO2A1 [PMID 11322924, 24947867]; SLCO2B1 [PMID 11322924, 24947867]; SLCO5A1 [PMID 11322924, 24947867]; SMAD2 [PMID 18850315]; SMAD3 [PMID 18850315]; SULT1E1 [PMID 9705214]; TGFB1 [PMID 9705214, 12417722, 14979923, 18511507, 18635743, 18850315]; TNF [PMID 9705214, 16030167, 16891052, 18850315, 19092986]; VIP [PMID 18850315, 19926922].
CDK2 is affected by (-)-demecolcine [PMID 23649840]; (20R)-protopanaxadiol [PMID 31805304]; (Z)-3-butylidenephthalide [PMID 16987298, 23770345]; 1,2,5,6,9,10-hexabromocyclododecane [PMID 22552626]; 15-deoxy-delta(12,14)-prostaglandin J2 [PMID 15729575]; 17beta-estradiol [PMID 8927716, 9049186, 9168006, 9705214, 16474171, 22552626 and 4 more]; 17beta-hydroxy-5alpha-androstan-3-one [PMID 15647840]; 2,2',4,4'-Tetrabromodiphenyl ether [PMID 26988655, 31675489]; 2,2',5,5'-tetrachlorobiphenyl [PMID 21703328]; 2,3,7,8-tetrachlorodibenzodioxine [PMID 9705214, 20724799, 21041162, 21215274, 21296121, 21802500 and 1 more]; 2,4,6-tribromophenol [PMID 31675489]; 2,4-dibromophenyl 2,4,6-tribromophenyl ether [PMID 31675489]; 2-(2-amino-3-methoxyphenyl)chromen-4-one [PMID 18296682, 19747539]; 2-hydroxyoleic acid [PMID 16027227]; 2-methoxy-17beta-estradiol [PMID 23967052]; 3,3',4,4',5-pentachlorobiphenyl [PMID 21703328]; 3,3',5,5'-tetrabromobisphenol A [PMID 31675489]; 3,3'-diindolylmethane [PMID 15611077]; 3-methylcholanthrene [PMID 18022818]; 4-hydroxynon-2-enal; 5,7-dihydroxy-4'-methoxyflavone [PMID 36740148]; 5-azacytidine [PMID 18324645]; 5-fluorouracil [PMID 15342418, 16557594]; 5-formyltetrahydrofolic acid [PMID 15342418]; 5-methoxypsoralen [PMID 30576070].
CDK2 is affected by 8-Br-cAMP [PMID 22079614]; Antrocin [PMID 36565974]; Arsenic [PMID 25304211, 25868784]; Arsenic Trioxide [PMID 12480548, 20458559, 30012499, 35276128]; Aspidin [PMID 23628508]; Butylparaben [PMID 24481588]; CD437 [PMID 10766194]; Cardanol [PMID 26694491]; Cinobufagin [PMID 21215801, 34619160]; Cirsimarin [PMID 35710092]; Copper [PMID 20971185, 30911355]; DDT [PMID 8927716, 9049186, 9168006]; Dasatinib [PMID 20579391]; Docetaxel [PMID 14749476]; FR900359 [PMID 37730182]; GW 3965 [PMID 31437187]; GW 4064 [PMID 31437187]; Glyphosate [PMID 24073338, 31295307]; Isoangustone A [PMID 21429724]; KU-55933 [PMID 36526012]; LY294002 [PMID 34896440]; Licochalcone B [PMID 24384411]; Liensinine [PMID 37423554]; N-(5-\{[(5-tert-butyl-1,3-oxazol-2-yl)methyl]sulfanyl\}-1,3-thiazol-2-yl)piperidine-4-carboxamide [PMID 24102143]; NS-398 [PMID 14566837, 24184161].
CDK2 is affected by Nonylphenol [PMID 22552626]; PCB138 [PMID 21703328]; Panduratin A [PMID 16497706]; Pentoxifylline [PMID 8463339]; Resveratrol [PMID 11507064, 12690110, 15122319, 15583814, 16317118, 17588540 and 6 more]; Rosiglitazone [PMID 15729575, 21376716]; Sanggenon C [PMID 37346933]; Selenium [PMID 11925459]; Silver [PMID 27021274]; Tiron [PMID 22785532]; Triptolide [PMID 12533674]; Tryptanthrine [PMID 26341616]; U0126 [PMID 15547725, 15930308]; Vincristine [PMID 23649840]; acetylsalicylic acid [PMID 19908241, 20457246]; acrylamide [PMID 20734998, 32763439]; acteoside [PMID 17634406]; afimoxifene [PMID 15665275]; albuterol [PMID 18362475]; all-trans-retinoic acid [PMID 11675954, 12012012, 12421932, 16517207, 16765349, 16766008 and 2 more]; alsterpaullone [PMID 12534346]; alvocidib [PMID 9802881, 10430095, 11464216, 12517783, 16905211]; amlodipine [PMID 17217918]; andrographolide [PMID 18619950]; anthra[1,9-cd]pyrazol-6(2H)-one [PMID 12534346, 19747539].
CDK2 is affected by anthracene [PMID 28803881]; antroquinonol [PMID 19723512]; benzene [PMID 9118908]; benzo[a]pyrene [PMID 19027820, 21632981, 21802500, 22342234, 27901495, 32234424 and 2 more]; benzo[a]pyrene diol epoxide I [PMID 19150397, 35038060]; berberine [PMID 16505103]; beta-ionone [PMID 15450939]; biphenyl-4-amine [PMID 32905825]; bis(2-chloroethyl) sulfide [PMID 33491125]; bisphenol A [PMID 16474171, 21786754, 22552626, 23222814, 23798566, 25130739 and 5 more]; bisphenol F [PMID 31601247]; bortezomib [PMID 14749476]; brassinolide [PMID 20833159]; cadmium dichloride [PMID 20219890, 26385184]; caffeic acid [PMID 19442820]; caffeine [PMID 11835680, 35688186]; calciol [PMID 12907249]; calcitriol [PMID 12954644, 21592394]; camptothecin [PMID 15141020]; cannabidiol [PMID 31349651, 32992648, 34871667, 36519830]; capsaicin [PMID 20646592]; carbamazepine [PMID 24752500]; casticin [PMID 29098808]; celastrol [PMID 17010675]; celecoxib [PMID 16136956, 19428934].
CDK2 is affected by chelator [PMID 30911355]; chromium(6+) [PMID 21621607, 22886373]; ciprofloxacin [PMID 10741713]; cisplatin [PMID 12012012, 20195699, 21592546, 21858171, 27514524, 27594783 and 1 more]; citric acid [PMID 27021274]; cobalt dichloride [PMID 19320972]; coptisine [PMID 30472432]; coumarin [PMID 32578917, 35688186]; coumestrol [PMID 28986287]; curcumin [PMID 19501152, 23222814, 26409325]; cycloheximide [PMID 12800980]; cyclosporin A [PMID 20106945, 21632981, 25562108]; daidzein [PMID 11322924]; deferasirox [PMID 17631934]; desferrioxamine B [PMID 11468187, 17631934]; dexamethasone [PMID 12800980, 19428934, 21041162, 23137833, 29111458]; diclofenac [PMID 24752500]; diethyl sulfate [PMID 23887207]; dinophysistoxin 2 [PMID 21512803]; dioscin [PMID 33359023]; dioxygen [PMID 32992648]; doxorubicin [PMID 15823547, 16036217, 25124555]; dronedarone [PMID 29616291]; embelin [PMID 24694877]; erythrosin B [PMID 8927716, 9168006].
CDK2 is affected by ethyl trans-caffeate [PMID 24892518]; etoposide [PMID 16417649]; farnesol [PMID 17138864]; fenvalerate [PMID 22850687]; fisetin [PMID 28181380]; fluvalinate; folic acid [PMID 26056802]; fulvestrant [PMID 9049186, 20215421, 31601247]; gedunin [PMID 17010675]; genistein [PMID 16474171]; geraniol [PMID 15450939, 17138864, 27683099]; ginsenoside Rg1 [PMID 15606011]; glutathione [PMID 35007525]; hesperetin [PMID 17927510]; hexachlorobenzene [PMID 28215542]; hydrogen peroxide [PMID 12479875]; imatinib methanesulfonate [PMID 18190601]; indirubin [PMID 16115123]; indirubin-3'-monoxime [PMID 12534346]; indole-3-methanol [PMID 15611077, 16082211, 18023427, 20570586]; indometacin [PMID 14566837, 15786552, 19428934]; isosilybin A [PMID 18435416]; isovitexin [PMID 37939611]; ivermectin [PMID 32959892]; kenpaullone [PMID 12534346].
CDK2 is affected by lapatinib [PMID 15665275]; lovastatin [PMID 10502407]; luteolin [PMID 11322924, 22926442]; luteolin 7-O-beta-D-glucoside [PMID 34165247]; malathion [PMID 30769050, 32069766]; mechlorethamine [PMID 8463339]; metformin [PMID 29309887]; methotrexate [PMID 17696278]; methoxychlor [PMID 22552626]; methyl isocyanate [PMID 19513903]; methylparaben [PMID 24481588]; mifepristone [PMID 17545545]; motexafin gadolinium [PMID 16357179]; naphthalene [PMID 28803881]; naringin [PMID 18296682, 18951945]; nelfinavir [PMID 17283158]; nicardipine [PMID 17217918]; nickel atom [PMID 25583101]; niclosamide [PMID 29031202]; ochratoxin A [PMID 28286205]; okadaic acid [PMID 21512803]; olomoucine [PMID 20149834]; omacetaxine mepesuccinate [PMID 31726078]; organotin compound [PMID 32525019]; orlistat [PMID 30667213].
CDK2 is affected by ouabain [PMID 20460749, 21215801, 31436044]; oxaliplatin [PMID 15204521]; ozone [PMID 32992648]; paclitaxel [PMID 10430095, 14646529, 29309887]; palbociclib [PMID 17537993, 20100483, 20473330, 21880723, 22869556]; palmatine; perfluorononanoic acid [PMID 32588087]; perillyl alcohol [PMID 17138864]; phenanthrene [PMID 28803881]; phenethyl caffeate [PMID 16766008]; phenethyl isothiocyanate [PMID 26678675]; phorbol 13-acetate 12-myristate [PMID 12421932, 15978937, 24073338]; phosphatidylcholine(1+) [PMID 21695227]; pinosylvin [PMID 23333577]; pioglitazone [PMID 15729575]; piroxicam [PMID 21858171]; polychlorobiphenyl [PMID 16474171]; polyphenol [PMID 30529121]; progesterone [PMID 18850315]; progestin [PMID 15862825]; propanal [PMID 26079696]; propylparaben [PMID 24481588]; pyrene [PMID 28803881]; quercetin [PMID 11322924, 12589822, 14715546, 20803121, 22431435, 23727915 and 2 more]; quercetin 4'-O-beta-D-glucopyranoside [PMID 34116102].
CDK2 is affected by ritonavir [PMID 16551874, 19386116]; rubimaillin [PMID 35007525]; rubitecan [PMID 21695227]; ruxolitinib [PMID 30012499]; saponin [PMID 15471899]; seliciclib [PMID 12534346, 14653808, 15026556, 15124910]; silibinin [PMID 18435416, 25868784]; simvastatin [PMID 10412745, 17928568, 20878096, 26577051]; sirolimus [PMID 7532117, 12393642, 12417722, 14979923, 21528311]; sodium arsenite [PMID 17545210, 28595984, 28880708, 29039521, 29301061, 33261869 and 1 more]; sorafenib [PMID 26409325]; spiromesifen [PMID 36464354]; sulindac [PMID 14566837]; sunitinib [PMID 31533062]; syringic acid [PMID 33759321]; tamoxifen [PMID 12866041, 15611077, 20215421, 26908177, 34821461]; tert-butyl hydroperoxide [PMID 12766906, 15336504]; testosterone [PMID 21592394]; tetracaine [PMID 34822839]; tetrachloromethane [PMID 36526012]; thapsigargin [PMID 19442820, 22378314]; thymoquinone [PMID 32112862]; titanium dioxide [PMID 23825117, 30910687]; tocopherol [PMID 12504091]; trichloroethene [PMID 34896440].
CDK2 is affected by troglitazone [PMID 11343236, 11741176, 12595159, 12717389, 15610522, 15729575 and 3 more]; tunicamycin [PMID 22378314]; tyrphostin AG 1478 [PMID 26385184]; usnic acid [PMID 27369375]; valproic acid [PMID 22580532, 25979313]; wogonin [PMID 23872260]; wortmannin [PMID 26385184]; zebularine [PMID 23320119]; zinc acetate [PMID 16357179].
CDK2 is in a complex with CCNA2 [PMID 8475101, 12006500, 14681455, 16009130]; CCNB1; CCNE1 [PMID 8560263, 14681455, 15838514, 17409098]; CDKN1A [PMID 7903056]; CDKN1B [PMID 17409098]; E2F4; RBL1; RBL2.